Organism: Drosophila melanogaster

Receptors in cell-cell communication lists:
SIFaR (Neuropeptide SIFamide receptor): listed by FlyPhoneDB, FlyPhoneDB2; other; high rank; annotation

Ligand: SIFa
Protein name: Neuropeptide SIFamide